multiple inositol-polyphosphate phosphatase
Rhea reaction RHEA:77119

Enzyme classification: EC 3.1.3.62, multiple inositol-polyphosphate phosphatase
Equation: 1D-myo-inositol 1,2,5,6-tetrakisphosphate + H2O = 1D-myo-inositol 1,2,6-trisphosphate + phosphate
Left side:
- 1D-myo-inositol 1,2,5,6-tetrakisphosphate [1D-myo-inositol 1,2,5,6-tetrakisphosphate(8−)]: CHEBI:195535; formula C6H8O18P4, charge -8; SMILES O=P([O-])([O-])O[C@H]1[C@H](OP(=O)([O-])[O-])[C@@H](OP(=O)([O-])[O-])[C@H](O)[C@@H](O)[C@H]1OP(=O)([O-])[O-]
- H2O [water]: CHEBI:15377; formula H2O, charge 0; SMILES O
Right side:
- 1D-myo-inositol 1,2,6-trisphosphate [1D-myo-inositol 1,2,6-trisphosphate(6−)]: CHEBI:195537; formula C6H9O15P3, charge -6; SMILES O=P([O-])([O-])O[C@@H]1[C@H](OP(=O)([O-])[O-])[C@H](O)[C@@H](O)[C@H](O)[C@H]1OP(=O)([O-])[O-]
- phosphate [hydrogenphosphate]: CHEBI:43474; formula HO4P, charge -2; SMILES O=P([O-])([O-])O
Reaction SMILES (left to right): O=P([O-])([O-])O[C@H]1[C@H](OP(=O)([O-])[O-])[C@@H](OP(=O)([O-])[O-])[C@H](O)[C@@H](O)[C@H]1OP(=O)([O-])[O-].[H]O[H]>>O=P([O-])([O-])O[C@@H]1[C@H](OP(=O)([O-])[O-])[C@H](O)[C@@H](O)[C@H](O)[C@H]1OP(=O)([O-])[O-].O=P([O-])([O-])O
Status: approved, chemically balanced.
Cross-references: MetaCyc RXN-7244

Enzymes curated in Swiss-Prot (20 proteins, 19 organisms):
- Aspergillus fumigatus (strain ATCC MYA-4609 / CBS 101355 / FGSC A1100 / Af293) (Neosartorya fumigata): phyA, Phytase A (O00092; physiological direction left-to-right; experimental; PMID:9925555)
- Aspergillus nidulans (strain FGSC A4 / ATCC 38163 / CBS 112.46 / NRRL 194 / M139) (Emericella nidulans): phyA, Phytase A (O00093; physiological direction left-to-right; experimental; PMID:9925555)
- Aspergillus niger: phyA, Phytase A (P34752; physiological direction left-to-right; experimental; PMID:9925555)
- Aspergillus terreus: phyA, Phytase A (O00085; physiological direction left-to-right; experimental; PMID:9925555); phyA, Phytase A (O00100; physiological direction left-to-right; experimental; PMID:9925555)
- Aspergillus terreus (strain NIH 2624 / FGSC A1156): phyA, Phytase A (Q0CLV1; physiological direction left-to-right; experimental; PMID:9925555)
- Homo sapiens (Human): MINPP1, Multiple inositol polyphosphate phosphatase 1 (Q9UNW1; physiological direction left-to-right; experimental; PMID:36589890)
- Thermothelomyces thermophilus (Myceliophthora thermophila): PHYA, Phytase A (O00107; physiological direction left-to-right; experimental; PMID:9925555)
- Aspergillus awamori (Black koji mold): phyA, Phytase A (P34753; physiological direction left-to-right; by similarity)
- Aspergillus oryzae (strain ATCC 42149 / RIB 40) (Yellow koji mold): phyA, Phytase A (Q9C1T1; physiological direction left-to-right; by similarity)
- Candida albicans (strain SC5314 / ATCC MYA-2876) (Yeast): PHO112, Phytase PHO112 (A0A1D8PS71; physiological direction left-to-right; by similarity)
- Dictyostelium discoideum (Social amoeba): mipp1, Multiple inositol polyphosphate phosphatase 1 (Q54ND5; physiological direction left-to-right; by similarity)
- Drosophila melanogaster (Fruit fly): Mipp1, Multiple inositol polyphosphate phosphatase 1 (Q9VV72; physiological direction left-to-right; by similarity)
- Gallus gallus (Chicken): MINPP1, Multiple inositol polyphosphate phosphatase 1 (F1NPQ2; physiological direction left-to-right; by similarity)
- Mus musculus (Mouse): Minpp1, Multiple inositol polyphosphate phosphatase 1 (Q9Z2L6; physiological direction left-to-right; by similarity)
- Neurospora crassa (strain ATCC 24698 / 74-OR23-1A / CBS 708.71 / DSM 1257 / FGSC 987): pht-1, Phytase A (Q7S9V5; physiological direction left-to-right; by similarity)
- Penicillium oxalicum: phyA, Phytase A (Q6YNE9; physiological direction left-to-right; by similarity)
- Pongo abelii (Sumatran orangutan) (Pongo pygmaeus abelii): MINPP1, Multiple inositol polyphosphate phosphatase 1 (Q5R890; physiological direction left-to-right; by similarity)
- Rattus norvegicus (Rat): Minpp1, Multiple inositol polyphosphate phosphatase 1 (O35217; physiological direction left-to-right; by similarity)
- Trichophyton mentagrophytes (strain ATCC MYA-4681 / CBS 112371) (Arthroderma benhamiae): ARB_05933, Phytase A (D4ANW6; physiological direction left-to-right; by similarity)

Literature: PMID:36589890, PMID:11368581
